starch degradation locus of Gluconacetobacter diazotrophicus (PUL0312)

Experimentally studied polysaccharide utilization locus (dbCAN-PUL).
Substrate: starch
Direction: degradation
Organism: Gluconacetobacter diazotrophicus
Genome: L41732.5, 1072-4481
Loci: lsdAB
Evidence: RT-PCR
PMID: 19139238
CAZyme families: GH32,GH68
Paper: Transcriptional regulation and signal-peptide-dependent secretion of exolevanase (LsdB) in the endophyte Gluconacetobacter diazotrophicus. 19139238, Appl Environ Microbiol. 2009 Mar;75(6):1782-5. doi: 10.1128/AEM.01887-08. Epub 2009 Jan 9.

Gluconacetobacter diazotrophicus utilizes plant sucrose with a constitutively expressed levansucrase (LsdA), producing extracellular levan, which may be degraded under energetically unfavored conditions. Reverse transcriptase-PCR analysis revealed that lsdA and the downstream exolevanase gene (lsdB) form an operon. lsdB transcription was induced during growth with low fructose concentrations (0.44 to 33 mM) and repressed by glucose. Transport of LsdB to the periplasm involved N-terminal signal peptide cleavage. Type II secretion mutants failed to transfer LsdB across the outer membrane, impeding levan hydrolysis.

Genes in order:

lsdA, 1-1755 (+): CAZyme, GH68
lsdB, 1806-3410 (+): CAZyme, GH32